Increase, Hyperplasia (renal tubular cells) leads to Increase, Adenomas/carcinomas (renal tubular)
Key event relationship 761, AOP-Wiki
Upstream event: Increase, Hyperplasia (renal tubular cells)
Downstream event: Increase, Adenomas/carcinomas (renal tubular)

Part of:
- Alpha2u-microglobulin cytotoxicity leading to renal tubular adenomas and carcinomas (in male rat) (AOP 105)